Pathway figure: Hypergrowth mTORC1 Signals Translationally Activate the ARF Tumor Suppressor Checkpoint
Paper: Hypergrowth mTORC1 Signals Translationally Activate the ARF Tumor Suppressor Checkpoint. Alexander P. Miceli, et al. Mol Cell Biol. 2012 Jan;32(2):348-364. PMC3255786, Fig 12
Text mining of the figure suggests these Homo sapiens genes: RPTOR, TP53, MTOR, CDKN2A, DMP1

Caption: Model. Hypergrowth stimuli emanating from hyperactivation of the mTORC1 pathway induce an ARF checkpoint through a novel translational mechanism. In response to these oncogenic cues, ARF can activate a p53-mediated cell cycle arrest that represses cellular transformation.
